Pathway figure: Taurine synthesis pathway in the liver
Paper: Taurine: A Source and Application for the Relief of Visual Fatigue. Hao Duan, et al. Nutrients. 2023 Apr;15(8). PMC10142897, F1

Caption: Taurine synthesis pathway in the liver. CDO = cysteine dioxygenase; CSAD = cysteine sulfinic acid decarboxylase.
